# TRAMP complex, TENT4B-ZCCHC7 variant
Organism: Homo sapiens
Complex Portal accession: CPX-2740
Also called: MTR4-TENT4B-ZCCHC7 complex; MTR4-TRF4-2-ZCCHC7 complex; MTR4-PAPD5-ZCCHC7 complex

Recognises and binds to splicing-defective pre-mRNAs and spliced-out introns leading to their rapid degradation by the nuclear exosome (CPX-476, CPX-591). Adds a short oligo(A) tail to the RNA which is assumed to make it a better substrate for 3'-end degradation.

Gene Ontology: TRAMP complex (GO:0031499); RNA helicase activity (GO:0003724); RNA binding (GO:0003723); RNA adenylyltransferase activity (GO:1990817); nucleus (GO:0005634)

Components:
1. MTREX (Exosome RNA helicase MTR4, UniProt P42285)
2. ZCCHC7 (Zinc finger CCHC domain-containing protein 7, UniProt Q8N3Z6)
3. TENT4B (Terminal nucleotidyltransferase 4B, UniProt Q8NDF8)

EC: 2.7.7.19, 3.6.4.13
Rhea reactions: RHEA:11332, RHEA:13065
Evidence: biological system reconstruction evidence based on inference from background scientific knowledge used in manual assertion (ECO:0005547)
References: PMID 21855801